Equation: phenylsuccinate + succinyl-CoA = 2-phenylsuccinyl-CoA + succinate
Left side:
- phenylsuccinate [phenylsuccinate(2−)]: CHEBI:188356; formula C10H8O4, charge -2; SMILES O=C([O-])CC(C(=O)[O-])c1ccccc1
- succinyl-CoA [succinyl-CoA(5−)]: CHEBI:57292; formula C25H35N7O19P3S, charge -5; SMILES CC(C)(COP(=O)([O-])OP(=O)([O-])OC[C@H]1O[C@@H](n2cnc3c(N)ncnc32)[C@H](O)[C@@H]1OP(=O)([O-])[O-])[C@@H](O)C(=O)NCCC(=O)NCCSC(=O)CCC(=O)[O-]
Right side:
- 2-phenylsuccinyl-CoA [2-phenylsuccinyl-CoA(5−)]: CHEBI:188357; formula C31H39N7O19P3S, charge -5; SMILES CC(C)(COP(=O)([O-])OP(=O)([O-])OC[C@H]1O[C@@H](n2cnc3c(N)ncnc32)[C@H](O)[C@@H]1OP(=O)([O-])[O-])[C@@H](O)C(=O)NCCC(=O)NCCSC(=O)C(CC(=O)[O-])c1ccccc1
- succinate [succinate(2−)]: CHEBI:30031; formula C4H4O4, charge -2; SMILES O=C([O-])CCC(=O)[O-]
Reaction SMILES (left to right): O=C([O-])CC(C(=O)[O-])C1=CC=CC=C1.CC(C)(COP(=O)([O-])OP(=O)([O-])OC[C@H]1O[C@@H](N2C=NC3=C2N=CN=C3N)[C@H](O)[C@@H]1OP(=O)([O-])[O-])[C@@H](O)C(=O)NCCC(=O)NCCSC(=O)CCC(=O)[O-]>>CC(C)(COP(=O)([O-])OP(=O)([O-])OC[C@H]1O[C@@H](N2C=NC3=C2N=CN=C3N)[C@H](O)[C@@H]1OP(=O)([O-])[O-])[C@@H](O)C(=O)NCCC(=O)NCCSC(=O)C(CC(=O)[O-])C1=CC=CC=C1.O=C([O-])CCC(=O)[O-]
Status: approved, chemically balanced.

Enzymes curated in Swiss-Prot (1 proteins, 1 organisms):
- Aromatoleum aromaticum (strain DSM 19018 / LMG 30748 / EbN1) (Azoarcus sp. (strain EbN1)): iaaL (Q5P5Z3; experimental; PMID:27102732)

Literature: PMID:27102732

Enzyme classification: EC 2.8.3.28, phenylsuccinyl-CoA transferase
Cross-references: MetaCyc RXN-22823
Rhea entry RHEA:69735.
